Organism: Homo sapiens
Source: DisGeNet, disease

Members (61):
- ACTA2, ACTG2, AGTR1, ANOS1, BICC1, BMP4, BSND, CHD1L, CHD7, CHRM3, COX10, DACT1, DLG3, DSTYK, EYA1, FOXC1, FOXC2, FRAS1, FREM1, FREM2, GATA3, GDNF, GLI3, GREM1, GRIP1, HAAO, HCN3, HNF1B, HPSE2, ITGA8, KIT, KYNU, LRIG2, MUC1, MYH11, NEK8, NPHP3, OCRL, PAX2, PBX1, REN, ROBO2, RPGRIP1L, RRM2B, SALL1, SHH, SIX1, SIX5, SLIT2, SMARCA4
- SOX17, SPRY1, TBX18, TNXB, TRAP1, TSHZ3, UMOD, UPK2, UPK3A, VIPAS39, VPS33B

Category: Cakut